MNXR120701: reaction in the MetaNetX namespace

Reaction: an aryl-carrier protein + 2 diphosphate + a quinoxaline-2-carboxyl-D-seryl-L-alanyl-[non-ribosomal peptide synthase] + 2 H(+) + 2 AMP = L-alanine + a non-ribosomal peptide synthase + a quinoxaline-2-carboxyl-[aryl-carrier protein] + 2 ATP + L-serine
Mass and charge balanced.
EC numbers: 6.3.2

The same reaction in each source database:
- MetaCyc RXN-17159: a quinoxaline-2-carboxyl-[aryl-carrier protein] + L-serine + L-alanine + a non-ribosomal peptide synthase + 2 ATP => a quinoxaline-2-carboxyl-D-seryl-L-alanyl-[non-ribosomal peptide synthase] + an aryl-carrier protein + 2 AMP + 2 diphosphate + 2 H+
